MNXR206547: reaction in the MetaNetX namespace

Reaction: acetyl-CoA + leukotriene E4 + H(+) = CoA + N-Acetyl-leukotriene E4
Mass and charge balanced.

The same reaction in each source database:
- VMH RE2360C: Acetyl-CoA + leukotriene E4(1-) => h + Coenzyme A + N-acetyl-leukotriene E4
- VMH RE2360N: Acetyl-CoA + leukotriene E4(1-) => Coenzyme A + h + N-acetyl-leukotriene E4
